γ-linolenate biosynthesis II (animals)

Source: MetaCyc pathway diagram

Processes:
1. linoleate + ATP + coenzyme A => linoleoyl-CoA + AMP + diphosphate
   catalysed by: long-chain-fatty-acid--CoA ligase 1; FATP-2 [peroxisomal membrane]; medium-chain acyl-CoA synthetase [peroxisomal membrane]
2. 2 a ferrocytochrome b5 + O2 + 2 H+ + linoleoyl-CoA => 2 H2O + γ-linolenoyl-CoA + 2 a ferricytochrome b5
   catalysed by: acyl-CoA 4/6/8-desaturase [endoplasmic reticulum membrane]; ostta13g01040

Identifier: PWY-6000
